# hsa-miR-429
Organism: Homo sapiens
Identifier: MIMAT0001536

Regulation collected from pathway and interaction resources:
1. EZH2 (Histone-lysine N-methyltransferase EZH2) represses transcription of hsa-miR-429 [TransmiR; PMID 25264103, 25542019, 25595591]
2. GRHL2 (Grainyhead-like protein 2 homolog) induces transcription of hsa-miR-429 [TransmiR; PMID 26887977, 26933170]
3. SP1 (Transcription factor Sp1) activates (majority of sources) or inhibits hsa-miR-429 [TransmiR; PMID 24627491, 27550813]
4. TP73 (Tumor protein p73) induces transcription of hsa-miR-429 [TransmiR; PMID 21917857, 25972084]
5. ZEB1 (Zinc finger E-box-binding homeobox 1) represses transcription of hsa-miR-429 [TransmiR; PMID 18829540, 25178837]
6. ZEB2 (Zinc finger E-box-binding homeobox 2) represses transcription of hsa-miR-429 [NTNU.Curated, TransmiR; PMID 19424592, 18829540]
7. ASCL2 (Achaete-scute homolog 2) represses transcription of hsa-miR-429 [TransmiR; PMID 25371200]
8. DNMT1 (DNA (cytosine-5)-methyltransferase 1) represses transcription of hsa-miR-429 [TransmiR; PMID 25595591]
9. EED (Polycomb protein EED) represses transcription of hsa-miR-429 [TransmiR; PMID 25264103]
10. FOXF2 (Forkhead box protein F2) represses transcription of hsa-miR-429 [TransmiR; PMID 25798833]
11. FOXM1 (Forkhead box protein M1) represses transcription of hsa-miR-429 [TransmiR; PMID 24918286]
12. GEMIN2 (Gem-associated protein 2) represses transcription of hsa-miR-429 [TransmiR; PMID 18829540]
13. HDAC1 (Histone deacetylase 1) represses transcription of hsa-miR-429 [TransmiR; PMID 25279705]
14. HDAC2 (Histone deacetylase 2) represses transcription of hsa-miR-429 [TransmiR; PMID 23975430]
15. HDAC4 (Histone deacetylase 4) represses transcription of hsa-miR-429 [TransmiR; PMID 24830600]
16. HIF1A (Hypoxia-inducible factor 1-alpha) induces transcription of hsa-miR-429 [TransmiR; PMID 25550463]
17. JUN (Transcription factor Jun) represses transcription of hsa-miR-429 [TransmiR; PMID 27550813]
18. KDM5B (Lysine-specific demethylase 5B) represses transcription of hsa-miR-429 [TransmiR; PMID 23759590]
19. KLF4 (Krueppel-like factor 4) induces transcription of hsa-miR-429 [TransmiR; PMID 26341629]
20. KLF5 (Krueppel-like factor 5) induces transcription of hsa-miR-429 [TransmiR; PMID 24126055]
21. MYB (Transcriptional activator Myb) induces transcription of hsa-miR-429 [TransmiR; PMID 24067373]
22. NFKB1 (Nuclear factor NF-kappa-B p105 subunit) induces transcription of hsa-miR-429 [TransmiR; PMID 23565224]
23. PELP1 (Proline-, glutamic acid- and leucine-rich protein 1) represses transcription of hsa-miR-429 [TransmiR; PMID 23975430]
24. SCAF11 (Protein SCAF11) represses transcription of hsa-miR-429 [TransmiR; PMID 18829540]
25. SNAI1 (Zinc finger protein SNAI1) represses transcription of hsa-miR-429 [TransmiR; PMID 25178837]
26. SNAI2 (Zinc finger protein SNAI2) represses transcription of hsa-miR-429 [TransmiR; PMID 23447531]
27. TGFB1 (Transforming growth factor beta-1 proprotein) represses transcription of hsa-miR-429 [TransmiR; PMID 18698484]
28. TP53 (Cellular tumor antigen p53) induces transcription of hsa-miR-429 [TransmiR; PMID 21518799]
29. TP63 (Tumor protein 63) induces transcription of hsa-miR-429 [TransmiR; PMID 21917857]
30. TWIST1 (Twist-related protein 1) represses transcription of hsa-miR-429 [TransmiR; PMID 20473948]